Epb41l4b (MGI:MGI:1859149)
Organism: Mus musculus
Type: Gene Ontology causal activity model

Annotated activities:
- Epb41l4b acts causally upstream of or within actomyosin structure organization [GO_REF:0000008]
- Epb41l4b has protein binding [PMID 22006950]
Other statements:
- Epb41l4b (located in apical part of cell) [GO_REF:0000008]